Drug: Teludipine hydrochloride (USAN)
KEGG drug D06060

Properties
- Formula: C28H38N2O6. HCl
- Exact mass: 534.2497
- Mol weight: 535.07

Efficacy
- Antihypertensive, Calcium channel blocker

Class
- Cardiovascular agent
- DG01575  Calcium channel blocker
- DG03231  Antihypertensive
- DG01928  Dihydropyridine calcium channel blocker

Classification
- Drug groups > Cardiovascular agent > DG01575  Calcium channel blocker
- Drug groups > Cardiovascular agent > DG03231  Antihypertensive > DG01928  Dihydropyridine calcium channel blocker

Comment
- Dihydropyridine derivative

Cross-references
- CAS: 108700-03-4
- PubChem: 47207718
- LigandBox: D06060
